Curated chemical-gene interactions, Comparative Toxicogenomics Database
Organism: Danio rerio

The compound results in decreased expression of protein:
- tyr (PMID 26051519)

Effects on cell and tissue processes:
- the compound results in decreased pigmentation, in Embryo, Nonmammalian (PMID 26051519)
- the compound results in decreased positive regulation of melanin biosynthetic process, in Embryo, Nonmammalian (PMID 26051519)

Compound: sweroside (MeSH C049412)
